MNXR168634: reaction in the MetaNetX namespace

Reaction: 2 reduced [adrenodoxin] (MNXM1091352) + (25R)-3beta-hydroxy-5-cholesten-26-al (MNXM146673) + O2 (MNXM735438) = 2 oxidized [adrenodoxin] (MNXM1091353) + (25R)-3beta-hydroxy-5-cholestenoate (MNXM46558) + H2O (WATER)
Not balanced or not checked.

The same reaction in each source database:
- Rhea 45236: (25R)-3beta-hydroxy-5-cholesten-26-al + 2 reduced [adrenodoxin] + O2 + H(+) = (25R)-3beta-hydroxy-5-cholestenoate + 2 oxidized [adrenodoxin] + H2O
